# G-protein coupled receptor family C group 6 member A (gene GPRC6A, UniProt Q5T6X5, HMDBP07715, locus 6q22.1); also called G-protein coupled receptor GPCR33, hGPCR33, hGPRC6A

Organism: Homo sapiens
Location: Cell membrane; Multi-pass membrane protein
General function: Involved in G-protein coupled receptor activity
Specific function: Receptor that is activated by both amino acids and extracellular concentration of calcium ions. The activity of this receptor is mediated by a G-protein that activates a phosphatidylinositol-calcium second messenger system. Senses changes in the extracellular concentration of calcium ions, suggesting that it may mediate extracellular calcium-sensing responses in osteoblasts. Osteocalin, stimulates its activity in presence of calcium. Has a lower affinity for calcium than CASR. Also acts as a receptor for amino acids, with a preference for basic amino acids such as L-Lys, L-Arg and L-ornithine. Its affinity for amino acids suggests that it may act as a regulatory component of the urea cycle
Domains: ANF_receptor (PF01094), 7tm_3 (PF00003), NCD3G (PF07562)

## Associated metabolites
Calcium; Urea

## Gene Ontology
Component: integral to membrane; intrinsic to membrane; cell part; membrane part
Function: g-protein coupled receptor activity; molecular transducer activity; signal transducer activity; transmembrane receptor activity; receptor activity
Process: g-protein coupled receptor protein signaling pathway; cell surface receptor linked signaling pathway; signaling pathway; signaling

## References
PMID 14574404, PMID 12044878, PMID 15194188, PMID 15576628